EC 1.17.1.1: CDP-4-dehydro-6-deoxyglucose reductase

Reaction catalysed:
- CDP-4-dehydro-3,6-dideoxy-alpha-D-glucose + NAD(+) + H2O = CDP-4-dehydro-6-deoxy-alpha-D-glucose + NADH + H(+)
- CDP-4-dehydro-3,6-dideoxy-alpha-D-glucose + NADP(+) + H2O = CDP-4-dehydro-6-deoxy-alpha-D-glucose + NADPH + H(+)
Other names: CDP-4-keto-6-deoxy-D-glucose-3-dehydrogenase system; CDP-4-keto-6-deoxyglucose reductase; CDP-4-keto-deoxy-glucose reductase; cytidine diphosphate 4-keto-6-deoxy-D-glucose-3-dehydrogenase; cytidine diphospho-4-keto-6-deoxy-D-glucose reductase; NAD(P)H:CDP-4-keto-6-deoxy-D-glucose oxidoreductase
Comments:
- The enzyme consists of two proteins.
- One forms an enzyme-bound adduct of the CDP-4-dehydro-6-deoxyglucose with pyridoxamine phosphate, in which the 3-hydroxy group has been removed.
- The second catalyzes the reduction of this adduct by NAD(P)H and release of the CDP-4-dehydro-3,6-dideoxy-D-glucose and pyridoxamine phosphate.
Class: Oxidoreductases (EC 1.-.-.-) > Acting on CH or CH2 groups (EC 1.17.-.-) > With NAD(+) or NADP(+) as acceptor (EC 1.17.1.-)
Rhea reactions: CDP-4-dehydro-3,6-dideoxy-alpha-D-glucose + NAD(+) + H2O = CDP-4-dehydro-6-deoxy-alpha-D-glucose + NADH + H(+) (RHEA:19653); CDP-4-dehydro-3,6-dideoxy-alpha-D-glucose + NADP(+) + H2O = CDP-4-dehydro-6-deoxy-alpha-D-glucose + NADPH + H(+) (RHEA:19657)
